Protein ubiquitination in Aspergillus fumigatus (strain ATCC MYA-4609 / CBS 101355 / FGSC A1100 / Af293) (Neosartorya fumigata)

Class: Protein modification

Member: E3 ubiquitin-protein ligase bre1, gene bre1, UniProt Q4WDD7, EC 2.3.2.27
  S-ubiquitinyl-[E2 ubiquitin-conjugating enzyme]-L-cysteine + [acceptor protein]-L-lysine = [E2 ubiquitin-conjugating enzyme]-L-cysteine + N(6)-ubiquitinyl-[acceptor protein]-L-lysine.
  Location: Nucleus
Member: Peptidyl-prolyl cis-trans isomerase-like 2, gene cyp8, UniProt Q4WVU5, EC 2.3.2.27, 5.2.1.8
  [protein]-peptidylproline (omega=180) = [protein]-peptidylproline (omega=0) [RHEA:16237]
  S-ubiquitinyl-[E2 ubiquitin-conjugating enzyme]-L-cysteine + [acceptor protein]-L-lysine = [E2 ubiquitin-conjugating enzyme]-L-cysteine + N(6)-ubiquitinyl-[acceptor protein]-L-lysine.
  Location: Nucleus
  Function: May catalyze the cis-trans isomerization of proline imidic peptide bonds in oligopeptides thereby assisting the folding of proteins. May also function as a chaperone, playing a role in intracellular transport of proteins. May also have a protein ubiquitin ligase activity acting as an E3 ubiquitin protein ligase or as a ubiquitin-ubiquitin ligase promoting elongation of ubiquitin chains on proteins.
  Evidence for the pathway: by similarity
Member: DSC E3 ubiquitin ligase complex subunit A, gene dscA, UniProt E9QSG0, EC 2.3.2.27
  S-ubiquitinyl-[E2 ubiquitin-conjugating enzyme]-L-cysteine + [acceptor protein]-L-lysine = [E2 ubiquitin-conjugating enzyme]-L-cysteine + N(6)-ubiquitinyl-[acceptor protein]-L-lysine. PMID:23104569
  Location: Endoplasmic reticulum membrane; Multi-pass membrane protein
  Function: Catalytic component of the DSC E3 ubiquitin ligase complex which is required for the srbA transcriptional activator proteolytic cleavage to release the soluble transcription factor from the membrane in low oxygen or sterol conditions (PubMed:23104569). Required for growth during hypoxia and triazole drug susceptibility, as well as for virulence in a murine model of invasive pulmonary aspergillosis (IPA) (PubMed:23104569).
  Evidence for the pathway: curator inference (PMID:23104569)
Member: DSC E3 ubiquitin ligase complex subunit B, gene dscB, UniProt Q4WQ60, EC 2.3.2.27
  S-ubiquitinyl-[E2 ubiquitin-conjugating enzyme]-L-cysteine + [acceptor protein]-L-lysine = [E2 ubiquitin-conjugating enzyme]-L-cysteine + N(6)-ubiquitinyl-[acceptor protein]-L-lysine.
  Location: Endoplasmic reticulum membrane; Multi-pass membrane protein
  Evidence for the pathway: curator inference (PMID:23104569)
Member: DSC E3 ubiquitin ligase complex subunit C, gene dscC, UniProt Q4WPW5
  Location: Endoplasmic reticulum membrane; Multi-pass membrane protein
  Function: Component of the DSC E3 ubiquitin ligase complex which is required for the srbA transcriptional activator proteolytic cleavage to release the soluble transcription factor from the membrane in low oxygen or sterol conditions (PubMed:23104569). Required for growth during hypoxia and triazole drug susceptibility, as well as for virulence in a murine model of invasive pulmonary aspergillosis (IPA) (PubMed:23104569).
  Evidence for the pathway: curator inference (PMID:23104569)
Member: DSC E3 ubiquitin ligase complex subunit D, gene dscD, UniProt Q4WX61
  Location: Endoplasmic reticulum membrane; Multi-pass membrane protein
  Function: Component of the DSC E3 ubiquitin ligase complex which is required for the srbA transcriptional activator proteolytic cleavage to release the soluble transcription factor from the membrane in low oxygen or sterol conditions (PubMed:23104569). Required for growth during hypoxia and triazole drug susceptibility, as well as for virulence in a murine model of invasive pulmonary aspergillosis (IPA) (PubMed:23104569).
  Evidence for the pathway: curator inference (PMID:23104569)
Member: Probable E3 ubiquitin-protein ligase hulA, gene hulA, UniProt Q4WTF3, EC 2.3.2.26
  S-ubiquitinyl-[E2 ubiquitin-conjugating enzyme]-L-cysteine + [acceptor protein]-L-lysine = [E2 ubiquitin-conjugating enzyme]-L-cysteine + N(6)-ubiquitinyl-[acceptor protein]-L-lysine.
  Location: Cytoplasm
Member: Postreplication repair E3 ubiquitin-protein ligase rad18, gene rad18, UniProt Q4WZJ6, EC 2.3.2.27
  S-ubiquitinyl-[E2 ubiquitin-conjugating enzyme]-L-cysteine + [acceptor protein]-L-lysine = [E2 ubiquitin-conjugating enzyme]-L-cysteine + N(6)-ubiquitinyl-[acceptor protein]-L-lysine.
  Location: Nucleus
  Function: Together with the E2 ubiquitin conjugating enzyme ubc2, monoubiquitinates PCNA to promote two parallel branches of the DNA damage tolerance (DDT) pathway (also known as the post-replication repair (PRR) pathway) that bypasses replication-blocking lesions without removing them; monoubiquitination promotes the translesion synthesis (TLS) pathway and leads to the recruitment of translesion polymerases for lesion bypass, whereas further polyubiquitination of PCNA promotes template-switching (TS) to the newly synthesized sister chromatid for synthesis past the lesion.
  Evidence for the pathway: by similarity
Member: DNA-dependent ATPase/E3 ubiquitin-protein ligase rad5, gene rad5, UniProt Q4WVM1, EC 2.3.2.27, 3.6.4.-
  S-ubiquitinyl-[E2 ubiquitin-conjugating enzyme]-L-cysteine + [acceptor protein]-L-lysine = [E2 ubiquitin-conjugating enzyme]-L-cysteine + N(6)-ubiquitinyl-[acceptor protein]-L-lysine.
  ATP + H2O => ADP + phosphate + H(+) [RHEA:13065]
  Cofactors: Mg(2+), Mn(2+), Ca(2+)
  Location: Nucleus. Chromosome
  Function: Promotes two parallel branches of the DNA damage tolerance (DDT) pathway (also known as the post-replication repair (PRR) pathway) that bypass replication-blocking lesions without removing them; the translesion DNA synthesis (TLS) branch and the template-switching (TS) branch.
  Evidence for the pathway: by similarity
Member: Probable E3 ubiquitin ligase complex SCF subunit sconB, gene sconB, UniProt Q4X0A9
  Function: Component of the SCF(sconB) E3 ubiquitin ligase complex involved in the regulation of sulfur metabolite repression, probably by mediating the inactivation or degradation of the metR transcription factor.
Member: E3 ubiquitin ligase complex SCF subunit sconC, gene sconC, UniProt Q4WTT8
  Function: Essential component of the SCF (SKP1-CUL1-F-box protein) E3 ubiquitin ligase complexes, which mediate the ubiquitination and subsequent proteasomal degradation of target proteins. Controls sulfur metabolite repression, probably by mediating the inactivation or degradation of the metR transcription factor (By similarity).
Member: Ubiquitin-conjugating enzyme E2 2, gene ubc2, UniProt Q4WLA7, EC 2.3.2.23
  S-ubiquitinyl-[E1 ubiquitin-activating enzyme]-L-cysteine + [E2 ubiquitin-conjugating enzyme]-L-cysteine = [E1 ubiquitin-activating enzyme]-L-cysteine + S-ubiquitinyl-[E2 ubiquitin-conjugating enzyme]-L-cysteine.
  Location: Cytoplasm. Nucleus
  Function: E2 ubiquitin-conjugating enzyme that accepts ubiquitin from the ubiquitin-activating enzyme E1 and transfers it to a E3 ubiquitin-protein ligase. Plays a role in transcription regulation by catalyzing the monoubiquitination of histone H2B to form H2BK123ub1. H2BK123ub1 gives a specific tag for epigenetic transcriptional activation and is also a prerequisite for H3K4me and H3K79me formation. Together with the E3 enzyme rad18, monoubiquitinates PCNA to promote two parallel branches of the DNA damage tolerance (DDT) pathway (also known as the post-replication repair (PRR) pathway) that bypasses replication-blocking lesions without removing them; PCNA monoubiquitination promotes the translesion synthesis (TLS) pathway and leads to the recruitment of translesion polymerases for lesion bypass, whereas further PCNA polyubiquitination promotes template-switching (TS) to the newly synthesized sister chromatid for synthesis past the lesion. Also involved in the N-end rule-dependent protein degradation and in sporulation (By similarity).
  Evidence for the pathway: by sequence model
